Curated chemical-gene interactions, Comparative Toxicogenomics Database
Organism: Rattus norvegicus

Interactions in context:
- Ethinyl Estradiol promotes the reaction [ABCC3 protein results in increased secretion of the compound] (PMID 16554369)

Compound: acetaminophen glucuronide (MeSH C037386)
